MNXR154472: 1-9-Hexadecenoyl-sn-glycerol-3-phosphate O-acyltransferase (C20:5(5Z,8Z,11Z,14Z,17Z)) (CoA Substrate)

Reaction: 1-9-hexadecenoyl-2-5,8,11,14,17-eicosapentaenoyl-sn-glycerol-3-phosphate + CoA = (5Z,8Z,11Z,14Z,17Z)-eicosapentaenoyl-CoA + 1-hexadec-9-enoyl-sn-glycerol 3-phosphate
Not balanced or not checked.

The same reaction in each source database:
- BiGG AGPATCOA_HDE_EPA_c (1-9-Hexadecenoyl-sn-glycerol-3-phosphate O-acyltransferase (C20:5(5Z,8Z,11Z,14Z,17Z)) (CoA Substrate)): Coenzyme A + 1-9-hexadecenoyl-2-5,8,11,14,17-eicosapentaenoyl-sn-glycerol-3-phosphate = 1-hexadec-9-enoyl-sn-glycerol 3-phosphate + Timnodonyl coenzyme A
